Chromosome segregation enabled by ttll11 Drer
GO-CAM causal activity model. Organism: Danio rerio.

Activities:
1. activity of ttll11 [PMID 36414642]
   is causally upstream of or within chromosome segregation [PMID 36414642]
Other statements:
- chromosome segregation
- molecular_function
- ttll11

Gene products: ttll11